MNXR182151: zeta-carotene desaturase

Reaction: 7,9,9'-tri-cis-neurosporene + 2-demethylmenaquinol-8 = 2-demethylmenaquinone-8 + 9,9'-di-cis-zeta-carotene
Mass and charge balanced.
Compounds:
- 7,9,9'-tri-cis-neurosporene (MNXM1370533; chebi:62463), C40H58, charge 0, SMILES CC(C)=CCC/C(C)=C/C=C\C(C)=C/C=C/C(C)=C/C=C/C=C(C)/C=C/C=C(/C)CC/C=C(\C)CCC=C(C)C
- 2-demethylmenaquinol-8 (MNXM558; chebi:61873), C50H72O2, charge 0, SMILES CC(C)=CCC/C(C)=C/CC/C(C)=C/CC/C(C)=C/CC/C(C)=C/CC/C(C)=C/CC/C(C)=C/CC/C(C)=C/CC1=CC(O)=C2C=CC=CC2=C1O
- 2-demethylmenaquinone-8 (MNXM2178; chebi:48455), C50H70O2, charge 0, SMILES CC(C)=CCC/C(C)=C/CC/C(C)=C/CC/C(C)=C/CC/C(C)=C/CC/C(C)=C/CC/C(C)=C/CC/C(C)=C/CC1=CC(=O)C2=CC=CC=C2C1=O
- 9,9'-di-cis-zeta-carotene (MNXM2796; chebi:48716), C40H60, charge 0, SMILES CC(C)=CCC/C(C)=C/CC/C(C)=C\C=C\C(C)=C\C=C\C=C(C)\C=C\C=C(\C)CC/C=C(\C)CCC=C(C)C

The same reaction in each source database:
- ModelSEED rxn37054 (zeta-carotene desaturase; 9,9'-dicis-zeta-carotene desaturase; 9,9'-dicis-zeta-corotene:quinone oxidoreductase; RXN-11356.c.metaexp.CPD-12115_DEMETHYLMENAQUINONE; ZDS): 9,9'-Di-cis-zeta-carotene + 2-Demethylmenaquinone 8 = 2-Demethylmenaquinol 8 + 7,9,9'-tricis-Neurosporene
